Pathway figure: Homeostatic Systems, Biocybernetics, and Autonomic Neuroscience
Paper: Homeostatic Systems, Biocybernetics, and Autonomic Neuroscience. David S. Goldstein, et al. Auton Neurosci. ;208:15-28. PMC5819891, F4
Automatic matches of the figure's words to Homo sapiens gene names (unchecked): NTS, SPN, REST

Caption: This concept diagram conveys a way neurocybernetics and medical biocybernetics can be linked. Neurocybernetics is focused on the complex systems biologic network, and medical biocybernetics deals with the negative feedback regulation that is necessary for homeostasis. This Figure depicts homeostatic regulation of blood pressure during infusion of a vasoconstrictor. (A) Reflexive responses to a vasoconstrictor involve increased baroreceptor afferent traffic to the nucleus of the solitary tract (NTS), followed by activation of the caudal ventrolateral medulla (CVLM). Release of the inhibitory neurotransmitter GABA from the CVLM terminating in the rostral ventrolateral medulla (RVLM) inhibits RVLM outflow to the sympathetic pre-ganglionic neurons (SPN) in the intermediolateral columns of the spinal cord, resulting in decreased post-ganglionic sympathetic noradrenergic system (SNS) traffic and decreased delivery of norepinephrine (NE) to its receptors on vascular smooth muscle cells. Green positive signs indicate positive relationships, and the red negative sign indicates a negative relationship. Because there is a single negative relationship in the feedback loop, the blood pressure attains a steady-state value lower than that produced by the vasoconstrictor in the absence of the feedback loop. (B) Nodes and relationships in the central autonomic network that mediate modulation of the blood pressure response. (C) Input-output curves at ascending levels of the neuraxis. Locus ceruleus (LC) activation as part of vigilance shifts the relationship between activity of rostral ventrolateral medulla (RVLM) neurons and blood pressure; a defence reaction evoked at the level of the hypothalamus shifts the curve relating LC activity to blood pressure; classically conditioned fear shifts the relationship between paraventricular nucleus (PVN) activity and blood pressure; and instrumentally conditioned avoidance shifts the relationship between cortical activity and blood pressure. (D) Hypothetical pathway by which release from cortical restraint exerts a feed-forward inhibition of baroreflex regulation of blood pressure. (E) The adjustments in the input-output curves have the net effect of resetting a hypothetical “barostat.” Other abbreviations: Class. Cond.=classical conditioned; Instr. Cond.=instrumentally conditioned.
